Organism: Homo sapiens

Ligands in cell-cell communication lists:
- CD28 (T-cell-specific surface glycoprotein CD28): listed by Baccin 2019 (via LIANA), CellPhoneDB (via LIANA), ConnectomeDB2025, LIANA consensus, NicheNet v2, OmniPath ligrecextra, connectomeDB2020; most lists have ligand and receptor the other way round; plasma membrane ligand; PMID 7534620, 21487479, 7513726, 11021528, 21931534
- CTLA4 (Cytotoxic T-lymphocyte protein 4): listed by CellPhoneDB (via LIANA), ConnectomeDB2025, OmniPath ligrecextra; most lists have ligand and receptor the other way round; PMID 35999394, 25241761, 11279501, 21982860, 9856951, 7694153, 12582153, 7513726, 11021528, 12606712, 12071705, 11162656, 17145710
- FSTL5 (Follistatin-related protein 5): listed by Cellinker (via LIANA), NicheNet v2

Receptor: CD86
Protein name: T-lymphocyte activation antigen CD86